MNXR199120: 6-sulfo-D-quinovose,FMNH2:oxygen oxidoreductase

Reaction: FMNH2 (MNXM1107623) + 6-sulfo-D-quinovose (MNXM1372426) + H(+) (MNXM1) + O2 (MNXM735438) = FMN (MNXM1364147) + 6-dehydro-D-glucose (MNXM1376887) + sulfite (MNXM726339) + H2O (WATER)
Mass and charge balanced.
EC numbers: 1.14.14.181 (sulfoquinovose monooxygenase)

The same reaction in each source database:
- KEGG R13017 (6-sulfo-D-quinovose,FMNH2:oxygen oxidoreductase): Sulfoquinovose + Reduced FMN + Oxygen <=> 6-Dehydro-D-glucose + FMN + Sulfite + H2O
